l‐Threonine and t6A synthetic pathway
Metabolism Meets Translation: Dietary and Metabolic Influences on tRNA Modifications and Codon Biased Translation. Sherif Rashad, et al. Wiley Interdiscip Rev RNA. 2025 Mar 21;16(2). PMC11928779, F9

l‐Threonine and t6A synthetic pathway. (A) Synthesis of t6A modifications requires mitochondrial respiration generating CO2 and l‐Threonine supply. Created in BioRender. https://BioRender.com/q14z530. (B) Expression of YRDC in cancers. Data from the cancer genome atlas database. Hash indicates statistical significance. Data from ULCAN: https://ualcan.path.uab.edu/index.html
